Organism: Brevibacillus brevis (strain 47 / JCM 6285 / NBRC 100599)

Sub-pathway: adenosylcobalamin from cob(II)yrinate a,c-diamide
Step 7 of 7: Adenosylcobinamide-GDP ribazoletransferase, gene cobS (BBR47_12420), UniProt C0Z7H6, EC 2.7.8.26
  alpha-ribazole + adenosylcob(III)inamide-GDP = adenosylcob(III)alamin + GMP + H(+) [RHEA:16049]
  alpha-ribazole 5'-phosphate + adenosylcob(III)inamide-GDP = adenosylcob(III)alamin 5'-phosphate + GMP + H(+) [RHEA:23560]
  Cofactors: Mg(2+)
  Location: Cell membrane; Multi-pass membrane protein
  Evidence for the pathway: by sequence model

Pathway: adenosylcobalamin biosynthesis (cofactor biosynthesis) in Brevibacillus brevis (strain 47 / JCM 6285 / NBRC 100599).
